Ezetimibe
Rattus norvegicus, Comparative Toxicogenomics Database, MeSH D000069438

Interactions in context:
- Ezetimibe inhibits the reaction [[Methionine deficiency co-treated with Choline deficiency] results in increased expression of TNF protein] (PMID 16865780)
- [Metformin co-treated with Rosiglitazone co-treated with Valsartan co-treated with Ezetimibe] inhibits the reaction [[Methionine deficiency co-treated with Choline deficiency] results in increased expression of TNF protein] (PMID 16865780)
